Putrescine biosynthesis via L-ornithine pathway in Mus musculus (Mouse)

Class: Amine and polyamine biosynthesis

Sub-pathway: putrescine from L-ornithine
Step 1 of 1: Ornithine decarboxylase, gene Odc1, UniProt P00860, EC 4.1.1.17
  L-ornithine + H(+) = putrescine + CO2 [RHEA:22964]
  Cofactors: pyridoxal 5'-phosphate
  Regulation: Inhibited by antizymes (AZs) OAZ1, OAZ2 and OAZ3 in response to polyamine levels. AZs inhibit the assembly of the functional homodimer by binding to ODC monomers. Additionally, OAZ1 targets ODC monomers for ubiquitin-independent proteolytic destruction by the 26S proteasome.
  Function: Catalyzes the first and rate-limiting step of polyamine biosynthesis that converts ornithine into putrescine, which is the precursor for the polyamines, spermidine and spermine. Polyamines are essential for cell proliferation and are implicated in cellular processes, ranging from DNA replication to apoptosis.
